MIBiG BGC0003280: foxicin A

Organism: Streptomyces diastatochromogenes (NCBI taxon 42236)
Biosynthetic class: PKS, Type I; NRPS, Type I
Locus: KT440882.1, positions 1-57596. Evidence linking the locus to the compound: Knock-out studies [doi:10.3389/fmicb.2017.00221]; Correlation of genomic and metabolomic data [doi:10.3389/fmicb.2017.00221]
Annotation: completeness unknown, quality questionable.

Compounds
- foxicin A:  C18H22N2O5, 346.1529 Da; SMILES O=C(C(NC(C)=O)=C1O)C(NC(/C(C)=C/[C@@H](C)/C=C(C)/C)=O)=CC1=O; bioactivity: Antibiotic (antibacterial) (tested, not observed); structure evidence: Mass spectrometry [doi:10.3389/fmicb.2017.00221]; NMR [doi:10.3389/fmicb.2017.00221]; Other (knockout studies) [doi:10.3389/fmicb.2017.00221]

References: doi:10.3389/fmicb.2017.00221